The bio-inorganic hybrid microsphere system orchestrating an immuno-chondrogenic microenvironment for tendon-to-bone healing
Orchestrating the immuno-chondrogenic microenvironment via a bio-inorganic hybrid microsphere system for tendon-to-bone healing. Wencai Liu, et al. Mater Today Bio. 2026 Apr;37(NA). PMC12887100, F1

Schematic illustration of the bio-inorganic hybrid microsphere system orchestrating an immuno-chondrogenic microenvironment for tendon-to-bone healing. A) Synthesis of ZIF-8 nanoparticles. B) Isolation and extraction of sEVs from BMSCs. C) Fabrication of the ZIF-8/sEVs@MS composite microspheres via microfluidic droplet generation technology. The ZIF-8 nanoparticles and sEVs are co-encapsulated within a photo-crosslinkable GelMA matrix to ensure uniform morphology and sustained bioactivity. D) In vivo administration and molecular mechanism driving tissue regeneration. Following local injection into the rotator cuff TBI, the microspheres degrade to release Zn2+ and sEVs. These bioactive cues synergistically orchestrate the microenvironment by inhibiting a pro-inflammatory M1 phenotype and promoting a reparative M2 phenotype, facilitating the recruitment of endogenous stem cells. Subsequently, the internalization of these cues reactivates the PI3K/AKT signaling pathway, ultimately promoting chondrogenic differentiation and fibrocartilaginous enthesis regeneration
